IL1R2 (interleukin 1 receptor, type II)
Signalling relations curated in SPIKE. Organism: Homo sapiens.

- Interacts with: IL1RN [PMID 7878046]; IL1B [PMID 7878046]; IL1A [PMID 7878046]